# Malignant neoplasm of tongue
Organism: Homo sapiens
Source: DisGeNet, disease

Members (8):
1. AQP3, CRYAB, HRAS, HSPB1, KRT14, PTGS2, SOD2, TYMS